Model involving Gm45915 MmusPMID:26901312LN
GO-CAM causal activity model. Organism: Mus musculus.

Steps, upstream to downstream:
1. activity of Israa [PMID 26901312]
   is causally upstream of or within T cell activation [PMID 26901312]

2. activity of Israa [PMID 26901312]
   is causally upstream of or within step 3 (negative regulation of protein tyrosine kinase activity) [PMID 26901312]

3. negative regulation of protein tyrosine kinase activity
   PR:000037501 => PR:000049780 [PMID 26901312]

4. protein tyrosine kinase binding, enabled by Israa [PMID 26901312]

5. protein binding, enabled by Fyn [PMID 26901312]

6. protein tyrosine kinase activity, enabled by Fyn [PMID 26901312]

Gene products: Fyn, Israa